IL33R
Organism: Homo sapiens

Ligands in cell-cell communication lists:
- IL33 (Interleukin-33): listed by Pavlicev 2017, Qiao 2014